Leptin–brain melanocortin system interaction
Control of Metabolic and Cardiovascular Function by the Leptin–Brain Melanocortin Pathway. Jussara M. do Carmo, et al. IUBMB Life. ;65(8):692-698. PMC4077663, F2

Leptin–brain melanocortin system interaction. Schematic representation of the metabolic and cardiovascular effects of the leptin–melanocortin system pathway. CNS, central nervous system; Na, sodium; MC4R, melanocortin-4 receptor; POMC, proopiomelanocortin; SNS, sympathetic nervous system. [Color figure can be viewed in the online issue, which is available at wileyonlinelibrary.com.]

Possible Homo sapiens genes, matched automatically to the figure's text: POMC, MC4R, INA
